Pathway figure: MYC2: A Master Switch for Plant Physiological Processes and Specialized Metabolite Synthesis
Paper: MYC2: A Master Switch for Plant Physiological Processes and Specialized Metabolite Synthesis. Lei Luo, et al. Int J Mol Sci. 2023 Feb;24(4):3511. PMC9963318, F2

Caption: MYC2 is involved in the synthesis of plant specialized metabolites. (a) MYC2 is involved in the regulation of paclitaxel biosynthesis by regulating ERF12 and ERF15. (b) MYC2 can regulate the expression of key enzymes involved in artemisinin biosynthesis, such as CYP71AV1, AaDBR2, and AaALDH1. (c) MYC2 regulates the expression of CYP98A14 to regulate the synthesis of Salvia miltiorrhiza specialized metabolites. (d) MYC2 affects vinblastine biosynthesis by regulating the transcription of ORCA2, ORCA3, and ORCA4. (e) MYC2 can directly regulate the expression of key enzymes in the gossypol synthesis pathway, such as CYP71BE79, and participate in the regulation of gossypol synthesis.
